SynGO synapse annotation of Cacna1a
Organism: Mus musculus
Type: Gene Ontology causal activity model
Rationale: This manuscript describes analysis of synaptic transmission in cortical neuronal autaptic cultures where a point mutation in a Cav2.1 (S218L) has been introduced by knock-in. The mutation is disease-related in humans and is strongly associated with migraine. This analysis shows that neurons in which harbor Cav2,1 with the S218L mutation clearly change presynaptic function. Neurons harboring this mutation show a greater susceptibility to block by the Cav2.1 blocker agatoxin, an increase in release probability and a shift in the Ca-dependence of of release to lower values. These changes were only seen in excitatory neurons, not inhibitory.. Experimental description: Neurons were dissociated from various mouse cortex

Annotated activities:
1. voltage-gated calcium channel activity involved in regulation of presynaptic cytosolic calcium levels, enabled by Cacna1a [PMID 25741235]
   occurs in: glutamatergic synapse (part of cerebral cortex) [PMID 25741235]

Gene products: Cacna1a